MNXR177076: RXN-8112.c

Reaction: methanofuran biosynththesis intermediate MF3 = phosphate-ester-of-dihydrofuran
Mass and charge balanced.
Compounds:
- methanofuran biosynththesis intermediate MF3 (MNXM531794; seedM:cpd24810), C6H6O8P, charge -3, SMILES O=C([O-])C(=O)/C=C(\CO)COP(=O)([O-])[O-]
- phosphate-ester-of-dihydrofuran (MNXM589178; seedM:cpd24811), C6H6O8P, charge -3, SMILES O=C([O-])C1(O)CC(COP(=O)([O-])[O-])=CO1

The same reaction in each source database:
- ModelSEED rxn24621 (RXN-8112.c): methanofuran biosynththesis intermediate MF3 = phosphate-ester-of-dihydrofuran
